Organism: Homo sapiens
Category: Metabolite Pathway / Drug Action

Description:
Metoclopramide is a dopamine receptor antagonist and has been approved by the FDA to treat nausea and vomiting in patients with gastroesophageal reflux disease or diabetic gastroparesis by increasing gastric motility.. Metoclopramide works by antagonizing central and peripheral dopamine-two receptors (D2) in the medullary chemoreceptor trigger zone in the area postrema, usually stimulated by levodopa or apomorphine. It achieves this by decreasing the sensitivity of visceral afferent nerves that transmit from the gastrointestinal system to the vomiting center in the area postrema in the chemoreceptor trigger zone. In addition to antagonizing dopamine receptors, metoclopramide is an antagonist at 5HT3 (type 3 serotonin receptors) and an agonist at 5HT4 receptors. Metoclopramide's agonism of 5-HT4 receptors in the gastrointestinal tract can stimulate gastrointestinal motility, including enhancing gastric emptying and promoting peristalsis. This effect can be beneficial in conditions associated with delayed gastric emptying, such as gastroparesis, and it may help relieve symptoms like nausea and vomiting. Activation of 5-HT4 receptors can also lead to the release of acetylcholine, which further enhances smooth muscle contraction in the gut. In the gastrointestinal tract, when serotonin (5-HT) binds to 5-HT4 receptors in the GI tract, it initiates intracellular signaling through a G-protein-coupled mechanism. 5-HT4 receptors are typically coupled to Gs proteins. Activation of Gs proteins stimulates adenylate cyclase (AC), leading to increased production of cyclic AMP (cAMP) from ATP. The increase in cAMP levels activates protein kinase A (PKA) through the cAMP-PKA pathway. PKA activation can lead to smooth muscle contraction in the GI tract. This increased contractility promotes peristalsis and enhances gastric emptying by propelling food and digestive contents through the GI tract.

Proteins:
Myosin light chain kinase, smooth muscle (MYLK, Q15746); Guanine nucleotide-binding protein G(s) subunit alpha isoforms short (GNAS, P63092); 5-hydroxytryptamine receptor 4 (HTR4, Q13639); Myosin light chain 3 (MYL3, P08590); Voltage-dependent L-type calcium channel subunit beta-1 (CACNB1, Q02641); Voltage-dependent L-type calcium channel subunit alpha-1C (CACNA1C, Q13936); Intermediate conductance calcium-activated potassium channel protein 4 (KCNN4, O15554); Adenylate cyclase type 5 (ADCY5, O95622); Voltage-dependent calcium channel subunit alpha-2/delta-1 (CACNA2D1, P54289); Calmodulin; Kinase

Genes in the diagram:
PRKAR1A, PRKAR2A, PPP1CB, CALM1

Compounds and other labels in the diagram:
Activation; Calcium; Guanosine diphosphate; Guanosine triphosphate adenosine; Magnesium; Manganese; Metoclopramide; Phosphate; Potassium; Protein; Pyrophosphate; Triphosphate

References:
PMID 30137802, PMID 21278804, PMID 29126136, PMID 5511820, PMID 30233361, PMID 3417683, PMID 3357795, PMID 2789520, PMID 10198165, PMID 8575746, PMID 9160829, PMID 6385987, PMID 7925473, PMID 12508121, PMID 2843813

Pathway: Metoclopramide Serotonergic Smooth Muscle Contraction (SMP0127039, PW128658)